A compound

[Properties]
  Formula: C11H16N4O4
  Exact mass: 268.1172
  Mol weight: 268.27

Name of this compound: Deoxycoformycin
KEGG compound C02267
Also called: Pentostatin

[Comment]
  Same as: D00155

[Cross-references]
  CAS: 53910-25-1
  PubChem: 5328
  ChEBI: 27834
  PDB-CCD: DCF[PDBj]
  NIKKAJI: J10.843J
